# Bamb_4155 - Burkholderia

Organism: Burkholderia
Source: RegPrecise 3
Regulator type: Transcription factor
Regulation mode: repressor
Genomes: Burkholderia vietnamiensis G4 (3 genes); Burkholderia cepacia AMMD (3 genes); Burkholderia sp. 383 (3 genes)
Most common sites: CGTTGCACACGTGTGCAACG, CGCTGCACACGTGTGCAGTG

Regulated gene orthologs, most conserved first:
- Bamb_4158 (Sugar ABC transporter, substrate-binding protein): 3 of 3 genomes (Bcep1808_5293, Bamb_4158, Bcep18194_B0939)
- Bamb_4157 (Sugar ABC transporter, permease protein 2): 3 of 3 genomes (Bcep1808_5292, Bamb_4157, Bcep18194_B0940)
- Bamb_4156 (Sugar ABC sugar transporter, inner membrane subunit): 3 of 3 genomes (Bcep1808_5291, Bamb_4156, Bcep18194_B0941)

Biological process: Sugar utilization
Regulator family: LacI
